Reaction: H2O + ABZ-VLQSGFRK(DNP)-NH2 <-> SGFRK(DNP)-NH2 + ABZ-VLQ (SABIO-RK)

SARS coronavirus: SARS coronavirus main proteinase (EC 3.4.22.69), 1a (P0C6U8), rep (P0C6X7). Source: Increase of SARS-CoV 3CL peptidase activity due to macromolecular crowding effects in the milieu composition (PMID 21087086).
  - ABZ-VLQSGFRK(DNP)-NH2 + H2O => SGFRK(DNP)-NH2 + ABZ-VLQ; activated by Sodium sulfate; rate law Michaelis-Menten; recombinant; pH 7.5, 25 °C; kcat 0.77 ± 0.03 s^-1, Km(ABZ-VLQSGFRK(DNP)-NH2) 1.3e-06 ± 3e-07 M, concentration(unknown compound) 5e-08 M, concentration(Sodium sulfate) 1 M, kcat/Km(ABZ-VLQSGFRK(DNP)-NH2) 5.92e+05 M^-1 s^-1
  - ABZ-VLQSGFRK(DNP)-NH2 + H2O => SGFRK(DNP)-NH2 + ABZ-VLQ; rate law Michaelis-Menten; recombinant; pH 7.5, 25 °C; concentration(unknown compound) 4.8e-07 M, kcat/Km(ABZ-VLQSGFRK(DNP)-NH2) 1200 M^-1 s^-1, kcat 0.04 ± 0.001 s^-1, Km(ABZ-VLQSGFRK(DNP)-NH2) 3.3e-05 ± 5e-06 M